RHEA:82375: 2-sulfamoylacetyl-[peptidyl-carrier protein] + (4aR,6S,7R)-2-(adenosyl(5')diphospho(5)ribosyl)-6-hydroxy-7-amino-4-carbamoyl-4a,5,6,7-tetrahydro-2H-cyclopenta[c]pyridine-7-carboxylate = (4aR,6S,7R)-2-(adenosyl(5')diphospho(5)ribosyl)-6-hydroxy-7-acetamidosulfomoyl-4-carbamoyl-4a,5,6,7-tetrahydro-2H-cyclopenta[c]pyridine-7-carboxylate + holo-[peptidyl-carrier protein] + H(+)

Participants:
- 2-sulfamoylacetyl-[peptidyl-carrier protein]: GENERIC:19877; reactive part O-(S-sulfamoylacetylpantetheine-4'-phosphoryl)-L-serine residue (CHEBI:232311)
- (4aR,6S,7R)-2-(adenosyl(5')diphospho(5)ribosyl)-6-hydroxy-7-amino-4-carbamoyl-4a,5,6,7-tetrahydro-2H-cyclopenta[c]pyridine-7-carboxylate: CHEBI:232309; formula C25H32N8O17P2, charge -2; SMILES NC(=O)C1=CN([C@@H]2O[C@H](COP(=O)([O-])OP(=O)([O-])OC[C@H]3O[C@@H](n4cnc5c(N)ncnc54)[C@H](O)[C@@H]3O)[C@@H](O)[C@H]2O)C=C2[C@H]1C[C@H](O)[C@@]2([NH3+])C(=O)[O-]
- (4aR,6S,7R)-2-(adenosyl(5')diphospho(5)ribosyl)-6-hydroxy-7-acetamidosulfomoyl-4-carbamoyl-4a,5,6,7-tetrahydro-2H-cyclopenta[c]pyridine-7-carboxylate: CHEBI:232312; formula C27H34N9O20P2S, charge -3; SMILES NC(=O)C1=CN([C@@H]2O[C@H](COP(=O)([O-])OP(=O)([O-])OC[C@H]3O[C@@H](n4cnc5c(N)ncnc54)[C@H](O)[C@@H]3O)[C@@H](O)[C@H]2O)C=C2[C@H]1C[C@H](O)[C@@]2(NC(=O)CS(N)(=O)=O)C(=O)[O-]
- holo-[peptidyl-carrier protein]: GENERIC:11480; reactive part O-(pantetheine-4'-phosphoryl)-L-serine residue (CHEBI:64479)
- H(+) [hydron]: CHEBI:15378; formula H, charge 1; SMILES [H+]
Reaction SMILES (left to right): *N[C@@H](COP(=O)([O-])OCC(C)(C)[C@@H](O)C(=O)NCCC(=O)NCCSC(=O)CS(N)(=O)=O)C(*)=O.[H][C@@]12C[C@H](O)[C@@]([NH3+])(C(=O)[O-])C1=CN([C@@H]1O[C@H](COP(=O)([O-])OP(=O)([O-])OC[C@H]3O[C@@H](N4C=NC5=C4N=CN=C5N)[C@H](O)[C@@H]3O)[C@@H](O)[C@H]1O)C=C2C(N)=O>>NC(=O)/C1=C/N([C@@H]2O[C@H](COP(=O)([O-])OP(=O)([O-])OC[C@H]3O[C@@H](N4C=NC5=C(N)N=CN=C54)[C@H](O)[C@@H]3O)[C@@H](O)[C@H]2O)/C=C2\[C@H]1C[C@H](O)[C@@]2(NC(=O)CS(N)(=O)=O)C(=O)[O-].*N[C@@H](COP(=O)([O-])OCC(C)(C)[C@@H](O)C(=O)NCCC(=O)NCCS)C(*)=O.[H+]
Status: approved, chemically balanced.
Cross-references: MetaCyc RXN-24595

Enzymes curated in Swiss-Prot (1 proteins, 1 organisms):
- Streptomyces sp: sbzI, 2-sulfamoylacetyl transferase (P0DY45; physiological direction left-to-right; experimental; PMID:34880494, PMID:39738057)

Literature: PMID:34880494
